Pathway figure: AMPK-mediated (blue) and MTOR-mediated (red) anti-aging signalling pathway
Paper: Potential Noninvasive Biomarkers to Assess the Aging Process. Álvaro Pérez Muñoz, et al. Expert Rev Mol Med. 2025;27(NA). PMC12558625, F2
Automatic matches of the figure's words to Homo sapiens gene names (unchecked): IGF1, MTOR, TSC2, TSC1, SIRT1, EIF4B, EIF4E
Automatic matches of the figure's words to Mus musculus gene names (unchecked): Igf1, Mtor, Tsc2, Tsc1, Sirt1, Eef2, Eif4b, Eif4e

Caption: AMPK-mediated (blue) and MTOR-mediated (red) anti-aging signalling pathway. Both routes are highly modulable by the environment
